Possible Homo sapiens genes, matched automatically to the figure's text: MCM3AP-AS1, SLC39A10, PTEN, FOXK1, SPARC, EIF4E
Possible Mus musculus genes, matched automatically to the figure's text: Slc39a10, Pten, Foxk1, Sparc, Eif4e

Caption: MCM3AP-AS1 functions by interacting with specific molecular pathways. MCM3AP-AS1 enhances cell proliferation via the miR-543-3p/SLC39A10/PTEN axis in PCa. MCM3AP-AS1 reduces the levels of miR-138-5p and increases the expression of FOXK1 to promote cell migration in pancreatic cancer. Cell invasion is enhanced by the activation of the miR-211-5p/SPARC pathway in papillary thyroid cancer. MCM3AP-AS1 regulates the sensitivity of lymphoma cells to doxorubicin by regulating the miR-15a/EIF4E pathway.
Paper: MCM3AP-AS1: An Indispensable Cancer-Related LncRNA. Xiao Yu, et al. Front Cell Dev Biol. 2021;9:752718. PMC8529123, F3
Pathway figure: MCM3AP-AS1: An Indispensable Cancer-Related LncRNA
